Caption: Biosynthetic pathway of cannabinoids originating from olivetolic acid and geranyl pyrophosphate. Graphs describe the cannabinoid contents within the 33 strains obtained arranged from lowest to highest total THC.
Paper: Chemometric Analysis of Cannabinoids: Chemotaxonomy and Domestication Syndrome. E. M. Mudge, et al. Sci Rep. 2018;8:13090. PMC6117354, F1
Pathway figure: Biosynthetic pathway of cannabinoids originating from olivetolic acid and geranyl pyrophosphate
